# GFs
Type: stimulus
Organism: Homo sapiens
Identifier: SIGNOR-ST12

Targets:
1. GFs (stimulus) up-regulates the activity of AKT (protein family) (indirect). PMID 23300340
2. GFs (stimulus) up-regulates the activity of AKT1 (indirect). PMID 23300340
3. GFs (stimulus) up-regulates the activity of AKT2 (indirect). PMID 23300340
4. GFs (stimulus) up-regulates the activity of AKT3 (indirect). PMID 23300340
5. GFs (stimulus) up-regulates RTKs (protein family). PMID 17306385
6. GFs (stimulus) up-regulates mTORC1 (complex) (indirect). PMID 23863153